Glutathione
Mesocricetus auratus, Comparative Toxicogenomics Database, MeSH D005978

Interactions in context:
- ATF4 protein results in increased abundance of Glutathione (PMID 28241074)

Effects on cell and tissue processes:
- [[Coconut Oil co-treated with Cholesterol, Dietary co-treated with Cholic Acid] results in decreased cell redox homeostasis] which results in decreased abundance of Glutathione, in Liver (PMID 26004525)
- [[Coconut Oil co-treated with Cholesterol, Dietary co-treated with Cholic Acid] results in decreased cell redox homeostasis] which results in decreased abundance of Glutathione, in Heart (PMID 26004525)
- [[Coconut Oil co-treated with Cholesterol, Dietary co-treated with Cholic Acid] results in decreased cell redox homeostasis] which results in decreased abundance of Glutathione, in Aorta (PMID 26004525)
- geraniol inhibits the reaction [[[Coconut Oil co-treated with Cholesterol, Dietary co-treated with Cholic Acid] results in decreased cell redox homeostasis] which results in decreased abundance of Glutathione], in Liver (PMID 26004525)
- geraniol inhibits the reaction [[[Coconut Oil co-treated with Cholesterol, Dietary co-treated with Cholic Acid] results in decreased cell redox homeostasis] which results in decreased abundance of Glutathione], in Heart (PMID 26004525)
- geraniol inhibits the reaction [[[Coconut Oil co-treated with Cholesterol, Dietary co-treated with Cholic Acid] results in decreased cell redox homeostasis] which results in decreased abundance of Glutathione], in Aorta (PMID 26004525)
- [9,10-Dimethyl-1,2-benzanthracene affects glutathione metabolic process] which results in decreased abundance of Glutathione, in Plasma (PMID 21801490, 33347680, 35243731)
- [9,10-Dimethyl-1,2-benzanthracene affects glutathione metabolic process] which results in decreased abundance of Glutathione, in Liver (PMID 21801490, 35243731, 37840363)
- [9,10-Dimethyl-1,2-benzanthracene affects glutathione metabolic process] which results in increased abundance of Glutathione, in Cheek, Mouth Mucosa (PMID 21801490)
- [9,10-Dimethyl-1,2-benzanthracene affects glutathione metabolic process] which results in increased abundance of Glutathione, in Cheek (PMID 33347680, 37840363)
- [9,10-Dimethyl-1,2-benzanthracene affects glutathione metabolic process] which results in increased abundance of Glutathione, in Mouth Mucosa (PMID 35243731)
- Cisplatin inhibits the reaction [[9,10-Dimethyl-1,2-benzanthracene affects glutathione metabolic process] which results in decreased abundance of Glutathione], in Liver (PMID 35243731)
- Cisplatin inhibits the reaction [[9,10-Dimethyl-1,2-benzanthracene affects glutathione metabolic process] which results in decreased abundance of Glutathione], in Plasma (PMID 35243731)
- Cisplatin inhibits the reaction [[9,10-Dimethyl-1,2-benzanthracene affects glutathione metabolic process] which results in increased abundance of Glutathione], in Mouth Mucosa (PMID 35243731)
- geraniol inhibits the reaction [[9,10-Dimethyl-1,2-benzanthracene affects glutathione metabolic process] which results in decreased abundance of Glutathione], in Plasma (PMID 21801490)
- geraniol inhibits the reaction [[9,10-Dimethyl-1,2-benzanthracene affects glutathione metabolic process] which results in decreased abundance of Glutathione], in Liver (PMID 21801490)
- geraniol inhibits the reaction [[9,10-Dimethyl-1,2-benzanthracene affects glutathione metabolic process] which results in increased abundance of Glutathione], in Cheek, Mouth Mucosa (PMID 21801490)
- gingerol inhibits the reaction [[9,10-Dimethyl-1,2-benzanthracene affects glutathione metabolic process] which results in decreased abundance of Glutathione], in Plasma (PMID 33347680)
- gingerol inhibits the reaction [[9,10-Dimethyl-1,2-benzanthracene affects glutathione metabolic process] which results in increased abundance of Glutathione], in Cheek (PMID 33347680)
- nerolidol inhibits the reaction [[9,10-Dimethyl-1,2-benzanthracene affects glutathione metabolic process] which results in decreased abundance of Glutathione], in Liver (PMID 35243731)
- nerolidol inhibits the reaction [[9,10-Dimethyl-1,2-benzanthracene affects glutathione metabolic process] which results in decreased abundance of Glutathione], in Plasma (PMID 35243731)
- nerolidol inhibits the reaction [[9,10-Dimethyl-1,2-benzanthracene affects glutathione metabolic process] which results in increased abundance of Glutathione], in Mouth Mucosa (PMID 35243731)
- usnic acid inhibits the reaction [[9,10-Dimethyl-1,2-benzanthracene affects glutathione metabolic process] which results in decreased abundance of Glutathione], in Plasma (PMID 37840363)
- usnic acid inhibits the reaction [[9,10-Dimethyl-1,2-benzanthracene affects glutathione metabolic process] which results in decreased abundance of Glutathione], in Liver (PMID 37840363)
- usnic acid inhibits the reaction [[9,10-Dimethyl-1,2-benzanthracene affects glutathione metabolic process] which results in increased abundance of Glutathione], in Cheek (PMID 37840363)
